Organism: Homo sapiens

Steps (the source gives no order; links and order are inferred where one step's product is used by another):

Reaction 1
Inputs: beta catenin (CTNNB1) + TCF4E/TLE4 {active}
Outputs: TCF4E/beta catenin {active} + TLE4
Compartment: nucleus
Where:
  TCF4E/TLE4 {active} = complex of TCF4E (TCF7L2), TLE4
  TCF4E/beta catenin {active} = complex of TCF4E (TCF7L2), beta catenin (CTNNB1)
PMID: 8622675, 20044351, 11266540, 12446687, 16899215
Leads to: step 6, step 2, step 7, step 4, step 8, step 9, step 10

Reaction 2: Complex assembly
Inputs: TCF4E/beta catenin {active} + p300 (EP300)
Outputs: TCF4E/beta catenin/p300 {active}
Compartment: nucleus
Where:
  TCF4E/beta catenin/p300 {active} = complex of TCF4E (TCF7L2), beta catenin (CTNNB1), p300 (EP300)
PMID: 20044351, 12446687
Leads to: step 3

Reaction 3: Gene expression
Product: CDX1
Positive regulators: TCF4E/beta catenin/p300 {active} [nucleus]
PMID: 20044351, 12446687

Reaction 4: Complex assembly
Inputs: TCF4E/beta catenin {active} [nucleus] + BCL9
Outputs: TCF4E/beta catenin/BCL9 {active} [nucleus]
Where:
  TCF4E/beta catenin/BCL9 {active} = complex of TCF4E (TCF7L2), BCL9, beta catenin (CTNNB1)
PMID: 18347063, 17052462, 19699733
Leads to: step 5

Reaction 5: Gene expression
Product: CDX1
Positive regulators: TCF4E/beta catenin/BCL9 {active} [nucleus]
PMID: 18347063

Reaction 6: Gene expression
Product: CSPG2 (VCAN)
Positive regulators: TCF4E/beta catenin {active} [nucleus]
PMID: 15668231

Reaction 7: Gene expression
Product: CDX1
Positive regulators: TCF4E/beta catenin {active} [nucleus]
PMID: 10934025

Reaction 8: Gene expression
Product: SALL4
Positive regulators: TCF4E/beta catenin {active} [nucleus]
PMID: 16899215

Reaction 9: Gene expression
Product: Axin2
Positive regulators: TCF4E/beta catenin {active} [nucleus]
PMID: 11940574, 20044351, 11809808, 17923689, 12711682

Reaction 10: Gene expression
Product: LEF1
Positive regulators: TCF4E/beta catenin {active} [nucleus]
PMID: 12582159

Reaction 11
Inputs: beta catenin (CTNNB1) + TCF4/TLE2 {active}
Outputs: TLE2 + TCF4/beta catenin {active}
Compartment: nucleus
Where:
  TCF4/TLE2 {active} = complex of TLE2, TCF4 (TCF7L2)
  TCF4/beta catenin {active} = complex of TCF4 (TCF7L2), beta catenin (CTNNB1)
PMID: 11266540
Leads to: step 26, step 13, step 27, step 15, step 23, step 18, step 28, step 29, step 30, step 20, step 31, step 32, step 33, step 22, step 24, step 34, step 35

Reaction 12
Inputs: beta catenin (CTNNB1) + TCF4/TLE4 {active}
Outputs: TLE4 + TCF4/beta catenin {active}
Compartment: nucleus
Where:
  TCF4/TLE4 {active} = complex of TCF4 (TCF7L2), TLE4
PMID: 11266540
Leads to: step 26, step 13, step 27, step 15, step 23, step 18, step 28, step 29, step 30, step 20, step 31, step 32, step 33, step 22, step 24, step 34, step 35

Reaction 13: Complex assembly
Inputs: Cbp (ADCY7) + TCF4/beta catenin {active}
Outputs: TCF4/beta catenin/Cbp {active}
Compartment: nucleus
Where:
  TCF4/beta catenin/Cbp {active} = complex of Cbp (ADCY7), TCF4 (TCF7L2), beta catenin (CTNNB1)
PMID: 15782138, 19901072, 17372190
Leads to: step 14

Reaction 14: Gene expression
Product: Survivin (INCENP)
Positive regulators: TCF4/beta catenin/Cbp {active} [nucleus]
PMID: 15782138

Reaction 15: Complex assembly
Inputs: TNIK {active} + TCF4/beta catenin {active}
Outputs: TCF4/beta catenin/TNIK {active}
Compartment: nucleus
Where:
  TCF4/beta catenin/TNIK {active} = complex of TNIK {active}, TCF4 (TCF7L2) {phosphorylated residue}, beta catenin (CTNNB1)
PMID: 19816403
Leads to: step 16, step 17

Reaction 16: Gene expression
Product: Axin2
Positive regulators: TCF4/beta catenin/TNIK {active} [nucleus]
PMID: 19816403

Reaction 17: Gene expression
Product: MYC
Positive regulators: TCF4/beta catenin/TNIK {active} [nucleus]
PMID: 19816403

Reaction 18: Complex assembly
Inputs: HBP1 + TCF4/beta catenin {active}
Outputs: TCF4/beta catenin/HBP1 {inactive}
Compartment: nucleus
Where:
  TCF4/beta catenin/HBP1 {inactive} = complex of TCF4 (TCF7L2), HBP1, beta catenin (CTNNB1)
PMID: 11500377
Leads to: step 19

Reaction 19: Gene expression
Product: Cyclin D1 (CCND1)
Negative regulators: TCF4/beta catenin/HBP1 {inactive} [nucleus]
PMID: 11500377

Reaction 20: Complex assembly
Inputs: TIF2 (NCOA2) + T-DHT/AR {form 1} [nucleus] + TCF4/beta catenin {active} [nucleus]
Outputs: TCF4 (TCF7L2) [nucleus] + beta catenin/AR/T-DHT/TIF2 {active} [nucleus]
Where:
  T-DHT/AR {form 1} = complex of T-DHT, AR
  T-DHT = any of DHT, testosterone
  beta catenin/AR/T-DHT/TIF2 {active} = complex of T-DHT, TIF2 (NCOA2), beta catenin (CTNNB1), AR
PMID: 14638683, 11792709
Leads to: step 21

Reaction 21: Complex assembly
Inputs: beta catenin/AR/T-DHT/TIF2 {active}
Compartment: nucleus

Reaction 22: Complex assembly
Inputs: KLF4 + TCF4/beta catenin {active} [nucleus]
Outputs: TCF4/beta catenin/KLF4 {inactive} [nucleus]
Where:
  TCF4/beta catenin/KLF4 {inactive} = complex of KLF4, TCF4 (TCF7L2), beta catenin (CTNNB1)
PMID: 19901072
Leads to: step 23

Reaction 23: Complex assembly
Inputs: p300 (EP300) + TCF4/beta catenin {active}
Outputs: TCF4/beta catenin/p300 {active}
Compartment: nucleus
Negative regulators: TCF4/beta catenin/KLF4 {inactive}
Where:
  TCF4/beta catenin/p300 {active} = complex of TCF4 (TCF7L2), beta catenin (CTNNB1), p300 (EP300)
PMID: 15782138, 19901072, 17372190, 15060161

Reaction 24: Complex assembly
Inputs: DVL3 + Jun + TCF4/beta catenin {active}
Outputs: TCF4/beta catenin/JUN/DVL3 {active}
Compartment: nucleus
Where:
  TCF4/beta catenin/JUN/DVL3 {active} = complex of TCF4 (TCF7L2), beta catenin (CTNNB1), Jun, DVL3
PMID: 18347071
Leads to: step 25

Reaction 25: Gene expression
Product: MYC
Positive regulators: TCF4/beta catenin/JUN/DVL3 {active} [nucleus]
PMID: 18347071

Reaction 26: Gene expression
Product: IL8 (CXCL8)
Positive regulators: TCF4/beta catenin {active} [nucleus]
PMID: 12200448

Reaction 27: Gene expression
Product: DKK1
Positive regulators: TCF4/beta catenin {active} [nucleus]
PMID: 15592505, 15378020, 15592430

Reaction 28: Gene expression
Product: ZCCHC12
Positive regulators: TCF4/beta catenin {active} [nucleus]
PMID: 20128690, 19816403

Reaction 29: Gene expression
Product: CRDBP (IGF2BP1)
Positive regulators: TCF4/beta catenin {active} [nucleus]
PMID: 10882123, 16778892

Reaction 30: Complex assembly
Inputs: TIP49B (RUVBL2) + TCF4/beta catenin {active} [nucleus]
Outputs: TCF4/beta catenin/TIP49B {inactive} [nucleus]
Where:
  TCF4/beta catenin/TIP49B {inactive} = complex of TCF4 (TCF7L2), TIP49B (RUVBL2), beta catenin (CTNNB1)
PMID: 11080158, 16014379, 19433865

Reaction 31: Gene expression
Product: ID2
Positive regulators: TCF4/beta catenin {active} [nucleus]
PMID: 19503085, 11572874, 17310985

Reaction 32: Complex assembly
Inputs: TRRAP + SCF + TCF4/beta catenin {active} [nucleus]
Outputs: TCF4/beta catenin/TRRAP/SCF
Where:
  SCF = complex of SKP1, CUL1, beta TrCP1 (BTRC)
  TCF4/beta catenin/TRRAP/SCF = complex of TCF4 (TCF7L2), SKP1, CUL1, beta catenin (CTNNB1) {ubiquitinylated lysine}, TRRAP, beta TrCP1 (BTRC)
PMID: 19066453

Reaction 33: Gene expression
Product: brachyury (TBXT)
Positive regulators: TCF4/beta catenin {active} [nucleus]
PMID: 17923689

Reaction 34: Gene expression
Product: TCF1 (TCF7)
Positive regulators: TCF4/beta catenin {active} [nucleus]
PMID: 10489374

Reaction 35
Inputs: HDAC1-HDAC2 + TCF4/beta catenin {active} [nucleus]
Outputs: beta catenin (CTNNB1) {inactive} [nucleus] + TCF4/HDAC1-HDAC2 {active} [nucleus]
Where:
  HDAC1-HDAC2 = any of HDAC1, HDAC2
  TCF4/HDAC1-HDAC2 {active} = complex of TCF4 (TCF7L2), HDAC1-HDAC2
PMID: 19503085

Reaction 36
Inputs: beta catenin (CTNNB1) + TCF3/TLE2 {active}
Outputs: TCF3/beta catenin {active} + TLE2
Compartment: nucleus
Where:
  TCF3/TLE2 {active} = complex of TLE2, TCF3 (TCF7L1)
  TCF3/beta catenin {active} = complex of TCF3 (TCF7L1), beta catenin (CTNNB1)
PMID: 11445543, 18347094, 11266540
Leads to: step 37

Reaction 37: Complex assembly
Inputs: BRG1 (SMARCA4) + TCF3/beta catenin {active} + TERT
Outputs: TCF3/beta catenin/TERT/BRG1 {active}
Compartment: nucleus
Where:
  TCF3/beta catenin/TERT/BRG1 {active} = complex of BRG1 (SMARCA4), TCF3 (TCF7L1), beta catenin (CTNNB1), TERT
PMID: 11532957, 19571879
Leads to: step 38, step 39, step 40

Reaction 38: Gene expression
Product: Axin2
Positive regulators: TCF3/beta catenin/TERT/BRG1 {active} [nucleus]
PMID: 19571879

Reaction 39: Gene expression
Product: MYC
Positive regulators: TCF3/beta catenin/TERT/BRG1 {active} [nucleus]
PMID: 19571879

Reaction 40: Gene expression
Product: Cyclin D1 (CCND1)
Positive regulators: TCF3/beta catenin/TERT/BRG1 {active} [nucleus]
PMID: 19571879

Reaction 41: Complex assembly
Inputs: CDX1 + LEF1/beta catenin {active, form 1}
Outputs: LEF1/beta catenin/CDX1 {active}
Compartment: nucleus
Where:
  LEF1/beta catenin {active, form 1} = complex of LEF1, beta catenin (CTNNB1)
  LEF1/beta catenin/CDX1 {active} = complex of CDX1, LEF1, beta catenin (CTNNB1)
PMID: 15143193
Leads to: step 42

Reaction 42: Gene expression
Product: CDX1
Positive regulators: LEF1/beta catenin/CDX1 {active} [nucleus]
PMID: 15143193

Reaction 43
Inputs: beta catenin (CTNNB1) + TLE1/LEF1 {active}
Outputs: TLE1 + LEF1/beta catenin {active, form 2}
Compartment: nucleus
Enzyme or catalyst: CK2 {active}
Where:
  TLE1/LEF1 {active} = complex of TLE1, LEF1
  LEF1/beta catenin {active, form 2} = complex of LEF1 {O-phospho-L-serine at 42, O-phospho-L-serine at 61}, beta catenin (CTNNB1)
PMID: 17113388
Leads to: step 44

Reaction 44: Gene expression
Product: Cyclin D1 (CCND1)
Positive regulators: LEF1/beta catenin {active, form 2} [nucleus]
PMID: 17113388

Reaction 45: Complex assembly
Inputs: beta catenin (CTNNB1) + TBL1/TBLR1
Outputs: beta catenin/TBL1/TBLR1
Compartment: nucleus
Where:
  TBL1/TBLR1 = complex of TBLR1 (TBL1XR1), TBL1 (TBL1X)
  beta catenin/TBL1/TBLR1 = complex of TBLR1 (TBL1XR1), TBL1 (TBL1X), beta catenin (CTNNB1)
PMID: 18193033
Leads to: step 46

Reaction 46
Inputs: TCF4/TLE1/HDAC1 {active} + beta catenin/TBL1/TBLR1
Outputs: TLE1/HDAC1 + TCF4/beta catenin/TBLR1/TBL1 {active, form 2}
Compartment: nucleus
Where:
  TCF4/TLE1/HDAC1 {active} = complex of HDAC1, TLE1, TCF4
  TLE1/HDAC1 = complex of HDAC1, TLE1
  TCF4/beta catenin/TBLR1/TBL1 {active, form 2} = complex of TBLR1 (TBL1XR1), TBL1 (TBL1X), beta catenin (CTNNB1), TCF4
PMID: 18193033

Reaction 47
Inputs: beta catenin (CTNNB1) + TCF1E/TLE2 {active}
Outputs: TCF1E/beta catenin {active} + TLE2
Compartment: nucleus
Where:
  TCF1E/TLE2 {active} = complex of TLE2, TCF1E (TCF7)
  TCF1E/beta catenin {active} = complex of TCF1E (TCF7), beta catenin (CTNNB1)
PMID: 20044351, 12582159
Leads to: step 48, step 49

Reaction 48: Gene expression
Product: CDX1
Positive regulators: TCF1E/beta catenin {active} [nucleus]
PMID: 20044351

Reaction 49: Gene expression
Product: LEF1
Positive regulators: TCF1E/beta catenin {active} [nucleus]
PMID: 17893322, 12582159, 12052822

Reaction 50: Complex assembly
Inputs: beta catenin (CTNNB1) [nucleus] + chibby (CBY1) + 14-3-3 family
Outputs: 14-3-3 family/chibby/beta catenin [nucleus]
Where:
  14-3-3 family = any of YWHAH, YWHAZ, YWHAQ, YWHAS (SFN), 14-3-3 E (YWHAE), YWHAG, YWHAB
  14-3-3 family/chibby/beta catenin = complex of chibby (CBY1), 14-3-3 family, beta catenin (CTNNB1)
PMID: 12712206, 19435523, 18573912, 19940019, 15492215
Leads to: step 51

Reaction 51: Transport with reaction
Inputs: 14-3-3 family/chibby/beta catenin [nucleus]
Outputs: 14-3-3 family/chibby/beta catenin {inactive} [cytoplasm]
Enzyme or catalyst: Exportin 1 (XPO1)
Where:
  14-3-3 family/chibby/beta catenin {inactive} = complex of chibby (CBY1), 14-3-3 family, beta catenin (CTNNB1)
PMID: 19435523, 18573912, 19940019

Reaction 52: Complex assembly
Inputs: APC + beta catenin (CTNNB1)
Outputs: beta catenin/APC
Compartment: nucleus
Where:
  beta catenin/APC = complex of beta catenin (CTNNB1), APC
PMID: 12606575, 15525529, 10980707
Leads to: step 53, step 54

Reaction 53: Transport with reaction
Inputs: beta catenin/APC [nucleus]
Outputs: beta catenin/APC {inactive} [cytoplasm]
Enzyme or catalyst: Exportin 1 (XPO1)
Where:
  beta catenin/APC {inactive} = complex of beta catenin (CTNNB1), APC
PMID: 12606575, 11263497, 10984057, 11035805, 10980707

Reaction 54: Complex assembly
Inputs: CtBP (CTBP1) + beta catenin/APC [nucleus]
Outputs: beta catenin/APC/CtBP {inactive} [nucleus]
Where:
  beta catenin/APC/CtBP {inactive} = complex of CtBP (CTBP1), beta catenin (CTNNB1), APC
PMID: 11263497, 15525529

Reaction 55
Inputs: beta catenin (CTNNB1) [nucleus] + HDAC1/PITX2 {active} [nucleus]
Outputs: beta catenin/PITX2 {active} + HDAC1 {inactive}
Where:
  HDAC1/PITX2 {active} = complex of HDAC1 {active}, PITX2
  beta catenin/PITX2 {active} = complex of PITX2, beta catenin (CTNNB1)
PMID: 12464179
Leads to: step 56

Reaction 56: Gene expression
Product: Cyclin D2 (CCND2)
Positive regulators: beta catenin/PITX2 {active}
PMID: 12464179

Reaction 57: Complex assembly
Inputs: beta catenin (CTNNB1) + MED12
Outputs: beta catenin/MED12 {active}
Compartment: nucleus
Where:
  beta catenin/MED12 {active} = complex of MED12, beta catenin (CTNNB1)
PMID: 16565090
Leads to: step 58, step 59

Reaction 58: Gene expression
Product: Axin2
Positive regulators: beta catenin/MED12 {active} [nucleus]
PMID: 16565090

Reaction 59: Gene expression
Product: DKK1
Positive regulators: beta catenin/MED12 {active} [nucleus]
PMID: 16565090

Reaction 60: Complex assembly
Inputs: LEF1/beta catenin {active, form 1} + PITX2
Outputs: LEF1/beta catenin/PITX2 {active}
Compartment: nucleus
Where:
  LEF1/beta catenin/PITX2 {active} = complex of LEF1, PITX2, beta catenin (CTNNB1)
PMID: 15728254
Leads to: step 61

Reaction 61: Gene expression
Product: LEF1
Positive regulators: LEF1/beta catenin/PITX2 {active} [nucleus]
PMID: 15728254

Reaction 62: Gene expression
Product: CYR61 (CCN1)
Positive regulators: the process transcription factor binding | beta catenin (CTNNB1) [nucleus]
PMID: 16581771

Reaction 63: Complex assembly
Inputs: beta catenin (CTNNB1) + ICAT (CTNNBIP1)
Outputs: beta catenin/ICAT {inactive}
Compartment: nucleus
Where:
  beta catenin/ICAT {inactive} = complex of ICAT (CTNNBIP1), beta catenin (CTNNB1)
PMID: 10898789, 11751639, 18511409, 12408825

Reaction 64
Inputs: beta catenin (CTNNB1) + AES/LEF1 {active}
Outputs: AES (TLE5) + LEF1/beta catenin {active, form 1}
Compartment: nucleus
Where:
  AES/LEF1 {active} = complex of AES (TLE5), LEF1
PMID: 19460168, 15768032

Reaction 65: Gene expression
Product: COX2
Positive regulators: LEF1/beta catenin {active, form 1} [nucleus]
PMID: 17945188

Reaction 66
Inputs: beta catenin (CTNNB1) [nucleus] + HDAC1/LEF1 {active} [nucleus]
Outputs: LEF1/beta catenin {active, form 1} [nucleus] + HDAC1 {inactive}
Where:
  HDAC1/LEF1 {active} = complex of HDAC1, LEF1
PMID: 10958684

Reaction 67: Gene expression
Product: CAMK IV (CAMK4)
Positive regulators: the process transcription factor binding | beta catenin (CTNNB1) [nucleus]
PMID: 19711354

Reaction 68: Gene expression
Product: CDX4
Positive regulators: LEF1/beta catenin {active, form 1} [nucleus]
PMID: 16309666

Reaction 69: Gene expression
Product: keratin1 (KRT1)
Positive regulators: LEF1/beta catenin {active, form 1} [nucleus]
PMID: 11445543, 12646922

Reaction 70
Inputs: beta catenin (CTNNB1) + TCF1/TLE2 {active}
Outputs: TCF1/beta catenin {active} + TLE2
Compartment: nucleus
Where:
  TCF1/TLE2 {active} = complex of TLE2, TCF1 (TCF7)
  TCF1/beta catenin {active} = complex of TCF1 (TCF7), beta catenin (CTNNB1)
PMID: 12582159, 11266540

Reaction 71
Inputs: beta catenin (CTNNB1) + TLE2/LEF1 {active}
Outputs: LEF1/beta catenin {active, form 1} + TLE2
Compartment: nucleus
Where:
  TLE2/LEF1 {active} = complex of TLE2, LEF1
PMID: 19460168, 15768032, 11266540

Reaction 72: Gene expression
Product: Axin2
Positive regulators: TCF4/beta catenin/TBLR1/TBL1 {active, form 1} [nucleus]
Where:
  TCF4/beta catenin/TBLR1/TBL1 {active, form 1} = complex of TBLR1 (TBL1XR1), TCF4 (TCF7L2), TBL1 (TBL1X), beta catenin (CTNNB1)
PMID: 18193033

Reaction 73: Gene expression
Product: SP5
Positive regulators: LEF1/beta catenin {active, form 1} [nucleus]
PMID: 17090534

Reaction 74
Inputs: beta catenin (CTNNB1) + TLE1/LEF1 {active}
Outputs: LEF1/beta catenin {active, form 1} + TLE1
Compartment: nucleus
PMID: 9751710, 15768032, 11266540, 10958684

Reaction 75: Gene expression
Product: FGF4
Positive regulators: LEF1/beta catenin {active, form 1} [nucleus]
PMID: 12502739

Reaction 76: Gene expression
Product: DKK4
Positive regulators: LEF1/beta catenin {active, form 1} [nucleus]
PMID: 17397822

Reaction 77: Complex assembly
Inputs: beta catenin (CTNNB1) + duplin (CHD8)
Outputs: beta catenin/duplin {inactive}
Compartment: nucleus
Where:
  beta catenin/duplin {inactive} = complex of duplin (CHD8), beta catenin (CTNNB1)
PMID: 10921920

Reaction 78
Inputs: beta catenin (CTNNB1) + IMFA/MYF5 {active}
Outputs: MYF5 + beta catenin/IMFA {active}
Compartment: nucleus
Where:
  IMFA/MYF5 {active} = complex of MYF5, IMFA (MDFIC)
  beta catenin/IMFA {active} = complex of IMFA (MDFIC), beta catenin (CTNNB1)
PMID: 16301527

Reaction 79: Gene expression
Product: E-cadherin (CDH1)
Negative regulators: LEF1/beta catenin {active, form 1} [nucleus]
PMID: 12646922

Reaction 80: Gene expression
Product: NGN1 (NEUROG1)
Positive regulators: the process transcription factor binding | beta catenin (CTNNB1) [nucleus]
PMID: 15142975

Reaction 81: Gene expression
Product: CACNA1G
Positive regulators: LEF1/beta catenin {active, form 1} [nucleus]
PMID: 20371816

Reaction 82: Gene expression
Product: MMP2
Positive regulators: LEF1/beta catenin {active, form 1} [nucleus]
PMID: 17306568

Reaction 83: Gene expression
Product: SLUG (SNAI2)
Positive regulators: LEF1/beta catenin {active, form 1} [nucleus]
PMID: 20128911

Reaction 84
Inputs: beta catenin (CTNNB1) + IMFA/MYF5 {active}
Outputs: myogenin + beta catenin/myogenin {active}
Compartment: nucleus
Where:
  beta catenin/myogenin {active} = complex of myogenin, beta catenin (CTNNB1)
PMID: 16301527

Reaction 85: Gene expression
Product: MITF
Positive regulators: LEF1/beta catenin {active, form 1} [nucleus]
PMID: 10747853

Reaction 86: Gene expression
Product: SALL4
Positive regulators: LEF1/beta catenin {active, form 1} [nucleus]
PMID: 16899215

Reaction 87: Gene expression
Product: KCNIP4
Positive regulators: LEF1/beta catenin {active, form 1} [nucleus]
PMID: 17709391

Reaction 88: Gene expression
Product: MMP9
Positive regulators: LEF1/beta catenin {active, form 1} [nucleus]
PMID: 17306568

Reaction 89: Gene expression
Product: p16INK4a (CDKN2A)
Negative regulators: LEF1/beta catenin {active, form 1} [nucleus]
PMID: 18006687

Reaction 90: Gene expression
Product: PITX2
Positive regulators: LEF1/beta catenin {active, form 1} [nucleus]
PMID: 12464179

Reaction 91: Gene expression
Product: brachyury (TBXT)
Positive regulators: LEF1/beta catenin {active, form 1} [nucleus]
PMID: 10704849, 10617567

Reaction 92: Gene expression
Product: Cyclin D1 (CCND1)
Positive regulators: LEF1/beta catenin {active, form 1} [nucleus]
PMID: 20044351, 10318916, 9671490

Members (80): ADCY7, APC, AR, AXIN2, BCL9, BTRC, CACNA1G, CAMK4, CBY1, CCN1, CCND1, CCND2, CDH1, CDKN2A, CDX1, CDX4, CHD8, COX2, CTBP1, CTNNB1, CTNNBIP1, CUL1, CXCL8, DKK1, DKK4, DVL3, EP300, FGF4, HBP1, HDAC1, HDAC2, ID2, IGF2BP1, INCENP, JUN, KCNIP4, KLF4, KRT1, LEF1, MDFIC, MED12, MITF, MMP2, MMP9, MYC, MYF5, MYOG, NCOA2, NEUROG1, PITX2, RUVBL2, SALL4, SFN, SKP1, SMARCA4, SNAI2, SP5, TBL1X, TBL1XR1, TBXT, TCF4, TCF7, TCF7L1, TCF7L2, TERT, TLE1, TLE2, TLE4, TLE5, TNIK, TRRAP, VCAN, XPO1, YWHAB, YWHAE, YWHAG, YWHAH, YWHAQ, YWHAZ, ZCCHC12

Name of the pathway: Regulation of nuclear beta catenin signaling and target gene transcription
NCI-Nature Pathway Interaction Database betacatenin_nuc_pathway